Enzyme: MKK2
Species: Saccharomyces cerevisiae
Database: iPTMnet
Note: the organism is that of the substrates

Substrates (phosphorylation sites) (2):
- NCL1 (tRNA (cytosine-C5-)-methyltransferase): S424 (PhosphoGRID); PMID 18407956, 19779198, 19795423, 19823750, 20702584, 21177495
- VIP1 (inositol polyphosphate kinase VIP1): S141 (PhosphoGRID); PMID 18407956, 19795423, 19823750, 21177495
